Organism: Homo sapiens

Regulation collected from pathway and interaction resources:
- RHOA (Transforming protein RhoA) activates [this gene product] [Adhesome, BioGRID, HINT, HPRD, IntAct, Lit-BM-17, SPIKE; PMID 10592173, 11373293, 12515866, 15364580, 20300064, 23405219, 15331592, 32203420, 33961781, 34591642, 17145710]
- GNA12 (Guanine nucleotide-binding protein subunit alpha-12) activates [this gene product] [HPRD, KEGG-MEDICUS, SIGNOR, Wang; PMID 11094164, 12515866, 12024019]
- GNA13 (Guanine nucleotide-binding protein subunit alpha-13) activates [this gene product] [BioGRID, HPRD, KEGG, KEGG-MEDICUS, SIGNOR, Wang; PMID 11094164, 12515866, 12024019]
- ARHGEF6 (Rho guanine nucleotide exchange factor 6) inhibits [this gene product] [Adhesome, Wang; PMID 10592173]
- ARHGEF7 (Rho guanine nucleotide exchange factor 7) inhibits [this gene product] [Adhesome, KEGG, Wang; PMID 10592173]
- ATM (Serine-protein kinase ATM) acts on [this gene product] [SPIKE; PMID 17525332]
- CD44 (CD44 antigen) activates [this gene product] [HPRD, KEGG; PMID 16565089]
- GNAQ (Guanine nucleotide-binding protein G(q) subunit alpha) activates [this gene product] [KEGG-MEDICUS, SIGNOR; PMID 12024019]
- IGF1R (Insulin-like growth factor 1 receptor) acts on [this gene product] [CA1, Cui2007, DOMINO, HPRD, IntAct, Lit-BM-17, PhosphoPoint, SPIKE, Wang; PMID 11724822]
- PTK2 (Focal adhesion kinase 1) activates [this gene product] [SIGNOR; PMID 19273616]
- Signalling regulators without a cited paper, each activates [this gene product]: ATF6B [KEGG]; GNA11 [KEGG-MEDICUS]
- Signalling regulators without a cited paper, each inhibits [this gene product]: PAK3 [KEGG]
- AR (Androgen receptor) regulates transcription of [this gene product] [HTRIdb; PMID 20610535]
- FOXP3 (Forkhead box protein P3) regulates transcription of [this gene product] [HTRIdb; PMID 20554955]
- Binding partners, no direction known: ABCA1 [HPRD, SPIKE; PMID 16192274, 17145710]; [this gene product] [HINT, HPRD; PMID 15331592, 11373293, 12376551]; GIPC1 [HINT, IntAct; PMID 29467281, 33961781, 35271311]; MYO6 [HINT, IntAct; PMID 29467281, 33961781, 35271311]; PLXNB1 [HINT, HPRD, Lit-BM-17; PMID 12220504]

Intercellular roles and location: intracellular

Target: ARHGEF12
Identifier: Q9NZN5
Protein name: Rho guanine nucleotide exchange factor 12